Calcium-activated potassium channel subunit alpha-1 (gene KCNMA1, UniProt Q28204, BMDBP01344)

Organism: Bos taurus
Type: enzyme
General function: Inorganic ion transport and metabolism
Specific function: Potassium channel activated by both membrane depolarization or increase in cytosolic Ca(2+) that mediates export of K(+). It is also activated by concentration of cytosolic Mg(2+). Its activation dampens the excitatory events that elevate the cytosolic Ca(2+) concentration and/or depolarize the cell membrane. It therefore contributes to repolarization of the membrane potential. Plays a key role in controlling excitability in a number of systems, such as regulation of the contraction of smooth muscle, the tuning of hair cells in the cochlea, regulation of transmitter release, and innate immunity. In smooth muscles, its activation by high level of Ca(2+), caused by ryanodine receptors in the sarcoplasmic reticulum, regulates the membrane potential. In cochlea cells, its number and kinetic properties partly determine the characteristic frequency of each hair cell and thereby helps to establish a tonotopic map. Kinetics of KCNMA1 channels are determined by alternative splicing, phosphorylation status and its combination with modulating beta subunits. Highly sensitive to both iberiotoxin (IbTx) and charybdotoxin (CTX) (By similarity).

Associated metabolites
Calcium; Magnesium; Potassium; Carbon monoxide; Heme